Pathway: thiamine diphosphate biosynthesis
Organism: Ectopseudomonas mendocina (strain ymp) (Pseudomonas mendocina)

Class: Cofactor biosynthesis

Member: Phosphomethylpyrimidine synthase, gene thiC (Pmen_0609), UniProt A4XPW1, EC 4.1.99.17
  5-amino-1-(5-phospho-beta-D-ribosyl)imidazole + S-adenosyl-L-methionine = 4-amino-2-methyl-5-(phosphooxymethyl)pyrimidine + CO + 5'-deoxyadenosine + formate + L-methionine + 3 H(+) [RHEA:24840]
  Cofactors: [4Fe-4S] cluster
  Evidence for the pathway: by sequence model
Member: Thiazole synthase, gene thiG (Pmen_4167), UniProt A4XZZ8, EC 2.8.1.10
  [ThiS sulfur-carrier protein]-C-terminal-Gly-aminoethanethioate + 2-iminoacetate + 1-deoxy-D-xylulose 5-phosphate = [ThiS sulfur-carrier protein]-C-terminal Gly-Gly + 2-[(2R,5Z)-2-carboxy-4-methylthiazol-5(2H)-ylidene]ethyl phosphate + 2 H2O + H(+) [RHEA:26297]
  Location: Cytoplasm
  Evidence for the pathway: by sequence model
Member: tRNA sulfurtransferase, gene thiI (Pmen_4139), UniProt A4XZX0, EC 2.8.1.4
  [ThiI sulfur-carrier protein]-S-sulfanyl-L-cysteine + a uridine in tRNA + 2 reduced [2Fe-2S]-[ferredoxin] + ATP + H(+) = [ThiI sulfur-carrier protein]-L-cysteine + a 4-thiouridine in tRNA + 2 oxidized [2Fe-2S]-[ferredoxin] + AMP + diphosphate [RHEA:24176]
  [ThiS sulfur-carrier protein]-C-terminal Gly-Gly-AMP + S-sulfanyl-L-cysteinyl-[cysteine desulfurase] + AH2 = [ThiS sulfur-carrier protein]-C-terminal-Gly-aminoethanethioate + L-cysteinyl-[cysteine desulfurase] + A + AMP + 2 H(+) [RHEA:43340]
  Location: Cytoplasm
  Function: Catalyzes the ATP-dependent transfer of a sulfur to tRNA to produce 4-thiouridine in position 8 of tRNAs, which functions as a near-UV photosensor. Also catalyzes the transfer of sulfur to the sulfur carrier protein ThiS, forming ThiS-thiocarboxylate. This is a step in the synthesis of thiazole, in the thiamine biosynthesis pathway. The sulfur is donated as persulfide by IscS.
  Evidence for the pathway: by sequence model

Sub-pathway: thiamine phosphate from 4-amino-2-methyl-5-diphosphomethylpyrimidine and 4-methyl-5-(2-phosphoethyl)-thiazole
Step 1 of 1: Thiamine-phosphate synthase, gene thiE (Pmen_3773), UniProt A4XYV5, EC 2.5.1.3
  2-[(2R,5Z)-2-carboxy-4-methylthiazol-5(2H)-ylidene]ethyl phosphate + 4-amino-2-methyl-5-(diphosphooxymethyl)pyrimidine + 2 H(+) = thiamine phosphate + CO2 + diphosphate [RHEA:47844]
  2-(2-carboxy-4-methylthiazol-5-yl)ethyl phosphate + 4-amino-2-methyl-5-(diphosphooxymethyl)pyrimidine + 2 H(+) = thiamine phosphate + CO2 + diphosphate [RHEA:47848]
  4-methyl-5-(2-phosphooxyethyl)-thiazole + 4-amino-2-methyl-5-(diphosphooxymethyl)pyrimidine + H(+) = thiamine phosphate + diphosphate [RHEA:22328]
  Cofactors: Mg(2+)
  Evidence for the pathway: by sequence model
